Enzyme: hydroxymethylpyrimidine kinase
EC 2.7.1.49
Class: Transferases > Transferring phosphorus-containing groups > Phosphotransferases with an alcohol group as acceptor
Systematic name: ATP:4-amino-5-hydroxymethyl-2-methylpyrimidine 5-phosphotransferase
Also called: hydroxymethylpyrimidine kinase (phosphorylating)

Reaction
* ATP + 4-amino-5-hydroxymethyl-2-methylpyrimidine = ADP + 4-amino-2-methyl-5-(phosphooxymethyl)pyrimidine

Reactions in KEGG
* ATP + 4-Amino-5-hydroxymethyl-2-methylpyrimidine <=> ADP + 4-Amino-2-methyl-5-(phosphooxymethyl)pyrimidine (R03471)

Substrates
* ATP; 4-amino-5-hydroxymethyl-2-methylpyrimidine

Products
* ADP; 4-amino-2-methyl-5-(phosphooxymethyl)pyrimidine

Pathways
* Thiamine metabolism (map00730)
* Metabolic pathways (map01100)

Comment
* CTP, UTP and GTP can act as donors.

Orthologs
* hydroxymethylpyrimidine kinase / phosphomethylpyrimidine kinase / thiamine-phosphate diphosphorylase (thiDN, K21219)
* hydroxymethylpyrimidine/phosphomethylpyrimidine kinase / thiaminase (THI20, K00877): budding yeast THI20, THI21
* hydroxymethylpyrimidine/phosphomethylpyrimidine kinase (thiD, K00941): E. coli thiD
* hydroxymethylpyrimidine kinase / phosphomethylpyrimidine kinase / thiamine-phosphate diphosphorylase (thiDE, K14153): Arabidopsis TH1

History
* EC 2.7.1.49 created 1965

References
* Lewin LM and Brown GM. The biosynthesis of thiamine. III. Mechanism of enzymatic formation of the pyrophosphate ester of 2-methyl-4-amino-5-hydroxymethylpyrimidine. J Biol Chem 236:2768-2771 (1961)
